fj
Organism: Drosophila melanogaster
Protein name: Extracellular serine/threonine protein kinase four-jointed

Ligands in cell-cell communication lists:
1. Wnt4 (Protein Wnt-4): listed by FlyPhoneDB, FlyPhoneDB2; other; high rank; annotation
2. BthD (Selenoprotein BthD): listed by FlyPhoneDB2; other; low rank; prediction
3. Vm32E (Vitelline membrane protein Vm32E): listed by FlyPhoneDB2; other; low rank; prediction
4. ana (Protein anachronism): listed by FlyPhoneDB2; other; low rank; prediction